Pathway: coenzyme A biosynthesis
Organism: Campylobacter jejuni subsp. doylei (strain ATCC BAA-1458 / RM4099 / 269.97)

Class: Cofactor biosynthesis

Sub-pathway: CoA from (R)-pantothenate
Step 4 of 5: Phosphopantetheine adenylyltransferase, gene coaD (JJD26997_1245), UniProt A7H475, EC 2.7.7.3
  (R)-4'-phosphopantetheine + ATP + H(+) = 3'-dephospho-CoA + diphosphate [RHEA:19801]
  Cofactors: Mg(2+)
  Location: Cytoplasm
  Function: Reversibly transfers an adenylyl group from ATP to 4'-phosphopantetheine, yielding dephospho-CoA (dPCoA) and pyrophosphate.
  Evidence for the pathway: by sequence model
